# FadP regulon

Organism: Ralstonia metallidurans CH34
Source: RegPrecise 3
Regulator type: Transcription factor
Size: 32 genes in 14 operons
Method: comparative genomics reconstruction; positions are relative to the first gene's start codon

Regulated operons:
Operon etfD
  Site: AAGAACGGTCGTTCAA at -243 (score 5.4)
  etfD (Rmet_1146): Electron transfer flavoprotein-ubiquinone oxidoreductase (EC 1.5.5.1)
Operon etfB-etfA-acdH2
  Site: TAGTACGATCGTTCGA at -48 (score 5.5)
  etfB (Rmet_0737): Electron transfer flavoprotein, beta subunit
  etfA (Rmet_0738): Electron transfer flavoprotein alpha subunit
  acdH2 (Rmet_0739): Acyl-CoA dehydrogenase (EC 1.3.99.3)
Operon fadP-acdH-acdB-acdA-degV-echH
  Site: CTGAACGACCGTTCTT at -142 (score 4.9)
  fadP (Rmet_0384): Predicted transcriptional regulator for fatty acid degradation FadP, TetR family
  acdH (Rmet_0385): Acyl-CoA dehydrogenase (EC 1.3.99.3)
  acdB (Rmet_0386): Enoyl-CoA hydratase (EC 4.2.1.17) / 3,2-trans-enoyl-CoA isomerase (EC 5.3.3.8) / 3-hydroxyacyl-CoA dehydrogenase (EC 1.1.1.35)
  acdA (Rmet_0387): 3-ketoacyl-CoA thiolase (EC 2.3.1.16) @ Acetyl-CoA acetyltransferase (EC 2.3.1.9)
  degV (Rmet_0388): conserved hypothetical protein, DegV family
  echH (Rmet_0389): Enoyl-CoA hydratase (EC 4.2.1.17)
Operon fadD2
  Site: TAGAACGGTCGTTCAG at -106 (score 5.3)
  fadD2 (Rmet_2635): Long-chain-fatty-acid--CoA ligase (EC 6.2.1.3)
Operon RSc1772-h16_A1555-Rsc1773
  Site: TCGAACGACCGTTCAG at 36 (score 5.2)
  RSc1772 (Rmet_1843): Alpha/beta hydrolase fold-3 domain protein
  h16_A1555 (Rmet_1842): conserved hypothetical protein, UPF0065
  Rsc1773 (Rmet_1841): putative 4-hydroxybenzoyl-CoA thioesterase
Operon fadB-pncA-fadA
  Site: TTGAACGACCGTGCTA at -165 (score 5.5)
  fadB (Rmet_1855): Enoyl-CoA hydratase (EC 4.2.1.17) / Delta(3)-cis-delta(2)-trans-enoyl-CoA isomerase (EC 5.3.3.8) / 3-hydroxyacyl-CoA dehydrogenase (EC 1.1.1.35) / 3-hydroxybutyryl-CoA epimerase (EC 5.1.2.3)
  pncA (Rmet_1854): Nicotinamidase (EC 3.5.1.19)
  fadA (Rmet_1853): 3-ketoacyl-CoA thiolase (EC 2.3.1.16)
Operon acsA
  Site: TAGAACGGTCGTTCGC at -16 (score 5.4)
  acsA (Rmet_1061): Acetyl-coenzyme A synthetase (EC 6.2.1.1)
Operon nppD
  Site: TCGAACGATCGTTCCA at -39 (score 5.4)
  nppD (Rmet_0222): 2-nitropropane dioxygenase NPD
Operon liuR
  Site: ACGAACGATCGTTCAC at -32 (score 5)
  liuR (Rmet_0102): Predicted transcriptional regulator LiuR of leucine degradation pathway, MerR family
Operon paaH1-paaG4-BPSL1235
  Site: ACGTACGATCGTGCTA at -44 (score 4.9)
  paaH1 (Rmet_0974): 3-hydroxybutyryl-CoA dehydrogenase, phenylacetic acid degradation
  paaG4 (Rmet_0973): Enoyl-CoA hydratase (EC 4.2.1.17)
  BPSL1235 (Rmet_0972): Phosphotransferase enzyme family protein
Operon fadD1
  Site: TCGAACGACCATTCAG at -32 (score 4.7)
  fadD1 (Rmet_3148): Long-chain-fatty-acid--CoA ligase (EC 6.2.1.3)
Operon RSc2046-acdQ-acdP-maoC-echI
  Site: TAGCACGACCGTTCAC at -62 (score 5.2)
  RSc2046 (Rmet_0943): conserved hypothetical protein, DUF1178
  acdQ (Rmet_0944): Acyl-CoA dehydrogenase (EC 1.3.99.-)
  acdP (Rmet_0945): acyl-CoA dehydrogenase domain protein
  maoC (Rmet_0946): Putative (R)-specific enoyl-CoA hydratase, MaoC- like
  echI (Rmet_0947): MaoC domain protein dehydratase
Operon bktB-RSc1638
  Site: AAGTACGGTCGTTCGT at -72 (score 4.7)
  bktB (Rmet_1362): 3-ketoacyl-CoA thiolase (EC 2.3.1.16)
  RSc1638 (Rmet_1363): hypothetical protein
Operon alkK
  Site: TAGCACGATTGTTCGT at -73 (score 4.6)
  alkK (Rmet_1863): Medium-chain-fatty-acid-CoA ligase

Biological process: Fatty acid degradation
Regulator family: TetR
Regulator locus tag: Rmet_0384
Regulog: FadP - Ralstonia
